cfa, cyclopropane fatty acyl phospholipid synthase, SAM-dependent (Escherichia coli K-12)
============================================================

Lipid-related gene in the LIPID MAPS Proteome Database (LMP007748). Gene ID 944811. UniProt P0A9H7.

Synonyms: ECK1657; JW1653; cdfA
Summary: Cfa binds a bicarbonate ion that is involved in catalysis. [More information is available at EcoGene: EG11531]. Cyclopropane fatty acyl phospholipid synthase (CFA) catalyzes a modification of the acyl chains of phospholipid bilayers through methylenation of unsaturated fatty acyl chains to their cyclopropane derivatives . [More information is available at EcoCyc: EG11531].
Catalytic Activity: S-adenosyl-L-methionine + phospholipid olefinic fatty acid = S-adenosyl-L-homocysteine + phospholipid cyclopropane fatty acid.
Enzyme Regulation: Inhibited by sinefungin, A9145C and S-adenosyl- L-homocysteine. {ECO:0000269 PubMed:1445840}.
Function: Transfers a methylene group from S-adenosyl-L-methionine to the cis double bond of an unsaturated fatty acid chain resulting in the replacement of the double bond with a methylene bridge. {ECO:0000250}.
Pathway: Lipid metabolism; fatty acid biosynthesis.
Similarity: Belongs to the CFA/CMAS family. {ECO:0000305}.
Subcellular Location: Cytoplasm.
BioCyc pathways: cyclopropane fatty acid (CFA) biosynthesis
GO function: cyclopropane-fatty-acyl-phospholipid synthase activity (IDA)
GO process: fatty acid biosynthetic process (IEA); lipid modification (IDA)
GO component: cytoplasm (IEA)
Domains: Mycolic_cyclopropane_synthase; S-adenosyl-L-methionine-dependent methyltransferase